Organism: Lactobacillus delbrueckii subsp. bulgaricus (strain ATCC BAA-365 / Lb-18)

Sub-pathway: D-glyceraldehyde 3-phosphate from glycerone phosphate
Step 1 of 1: Triosephosphate isomerase, gene tpiA (LBUL_0569), UniProt Q04BH0, EC 5.3.1.1
  D-glyceraldehyde 3-phosphate = dihydroxyacetone phosphate [RHEA:18585]
  Location: Cytoplasm
  Function: Involved in the gluconeogenesis. Catalyzes stereospecifically the conversion of dihydroxyacetone phosphate (DHAP) to D-glyceraldehyde-3-phosphate (G3P).
  Evidence for the pathway: by sequence model

Sub-pathway: pyruvate from D-glyceraldehyde 3-phosphate
Step 2 of 5: Phosphoglycerate kinase, gene pgk (LBUL_0568), UniProt Q04BH1, EC 2.7.2.3
  (2R)-3-phosphoglycerate + ATP = (2R)-3-phospho-glyceroyl phosphate + ADP [RHEA:14801]
  Location: Cytoplasm
  Evidence for the pathway: by sequence model
Step 4 of 5: Enolase, gene eno (LBUL_1209), UniProt Q049Y3, EC 4.2.1.11
  (2R)-2-phosphoglycerate = phosphoenolpyruvate + H2O [RHEA:10164]
  Cofactors: Mg(2+)
  Location: Cytoplasm. Secreted. Cell surface
  Function: Catalyzes the reversible conversion of 2-phosphoglycerate (2-PG) into phosphoenolpyruvate (PEP). It is essential for the degradation of carbohydrates via glycolysis.
  Evidence for the pathway: by sequence model

Pathway: glycolysis (carbohydrate degradation) in Lactobacillus delbrueckii subsp. bulgaricus (strain ATCC BAA-365 / Lb-18).
